Kinetic measurements of one enzymatic reaction
Mus musculus: ethylmalonyl-CoA decarboxylase (EC 4.1.1.94), Echdc1 (Q9D9V3). Source: Ethylmalonyl-CoA decarboxylase, a new enzyme involved in metabolite proofreading (PMID 22016388).
  forward direction; tissue brain; recombinant; pH 7.1, 30 °C; kcat/Km((S)-Ethylmalonyl-CoA) 9.9e+06 M^-1 s^-1, Km((S)-Ethylmalonyl-CoA) 9.6e-07 ± 8e-08 M, kcat 9.5 ± 0.3 s^-1
  forward direction; tissue brain; inhibited by ATP; rate law Competitive inhibition; recombinant; pH 7.1, 30 °C; concentration(ATP) 0.005 M, kcat/Km((S)-Ethylmalonyl-CoA) 1.5e+06 M^-1 s^-1, kcat 10 ± 0.4 s^-1, Km((S)-Ethylmalonyl-CoA) 6.5e-06 ± 5e-07 M, Ki(ATP) 0.001 M

Reaction: (S)-Ethylmalonyl-CoA <-> CO2 + Butanoyl-CoA (SABIO-RK)